rno-miR-140-5p
Rattus norvegicus, miRTarBase

Content: experimentally tested microRNA to target interactions; genes are those of the organism named

Repressed targets with strong evidence (1):
- Sirt1 (sirtuin 1): Luciferase reporter assay, Microarray; PMID 22402365
